Regulator: TEAD1 (TEA domain transcription factor 1)
Species: Homo sapiens
Database: CollecTRI2
Regulator class: DNA-binding transcription factor
Content: signed links from curated resources and from text mining of abstracts (ExTRI2); counts in brackets are statements of an increase or a decrease

Activated targets (69):
- PMP22 (peripheral myelin protein 22): ExTRI2; PMID 27288457
- FOXO3 (forkhead box O3): ExTRI2, SIGNOR (4 up, 0 down); PMID 21211055
- CCN2 (cellular communication network factor 2): ExTRI2 (2 up, 0 down); PMID 26977530, 35169903, 17786299, 34890187
- FGFR1 (fibroblast growth factor receptor 1): NTNU Curated; PMID 19285023
- ARHGAP42 (Rho GTPase activating protein 42): ExTRI2; PMID 31886719
- EPHA3 (EPH receptor A3): ExTRI2 (3 up, 0 down); PMID 35264657
- NGF (nerve growth factor): ExTRI2; PMID 36100154
- RUNX2 (RUNX family transcription factor 2): ExTRI2; PMID 33045251
- HLCS (holocarboxylase synthetase): ExTRI2 (2 up, 1 down); PMID 7775450, 9259314
- LOX (lysyl oxidase): ExTRI2; PMID 33760147
- S100A9 (S100 calcium binding protein A9): ExTRI2; PMID 31208368
- TNNT2 (troponin T2, cardiac type): ExTRI2, NTNU Curated (3 up, 0 down); PMID 23220227, 9858553
- ANKRD1 (ankyrin repeat domain 1): GEREDB, NTNU Curated; PMID 12384280
- MSLN (mesothelin): ExTRI2, HTRI, TRRUST, SIGNOR, DoRothEA_A (5 up, 0 down); PMID 17909009
- TNFRSF11B (TNF receptor superfamily member 11b): ExTRI2 (2 up, 0 down); PMID 30771694, 36343919
- ACAN (aggrecan): ExTRI2; PMID 35819082
- LGALS3 (galectin 3): ExTRI2; PMID 36629913
- TP53 (tumor protein p53): ExTRI2; PMID 35261809, 36536757
- MYC (MYC proto-oncogene, bHLH transcription factor): ExTRI2 (3 up, 0 down); PMID 27793648, 28778566, 31321444
- ATG5 (autophagy related 5): ExTRI2; PMID 34512171
- DERL1 (derlin 1): ExTRI2; PMID 35916080
- ATP6V0A2 (ATPase H+ transporting V0 subunit a2): TRRUST; PMID 15878913
- ESR1 (estrogen receptor 1): ExTRI2 (2 up, 0 down); PMID 37197086
- GLUL (glutamate-ammonia ligase): ExTRI2 (2 up, 0 down); PMID 37531433, 34280391
- PDGFRB (platelet derived growth factor receptor beta): ExTRI2 (4 up, 0 down); PMID 33753119
- MYH7 (myosin heavy chain 7): ExTRI2, NTNU Curated (4 up, 0 down); PMID 10998641, 8253797, 7814403, 31911272, 9670917
- SLC1A5 (solute carrier family 1 member 5): ExTRI2; PMID 30801233
- PFKFB3 (6-phosphofructo-2-kinase/fructose-2,6-biphosphatase 3): ExTRI2; PMID 33400016
- MAT2B (methionine adenosyltransferase 2 non-catalytic beta subunit): ExTRI2; PMID 36016581
- EHD1 (EH domain containing 1): ExTRI2; PMID 35485206
- MIR27B (microRNA 27b): ExTRI2; PMID 37574723
- MYF5 (myogenic factor 5): SIGNOR (4 up, 0 down); PMID 20153295, 21527258
- BMP4 (bone morphogenetic protein 4): SIGNOR (2 up, 0 down); PMID 23673366
- CCL5 (C-C motif chemokine ligand 5): ExTRI2, GEREDB; PMID 17442931, 33009518
- SOD2 (superoxide dismutase 2): ExTRI2 (2 up, 0 down); PMID 24953189
- AXIN2 (axin 2): ExTRI2; PMID 27578179
- COL2A1 (collagen type II alpha 1 chain): ExTRI2; PMID 35819082
- CCND1 (cyclin D1): SIGNOR (4 up, 0 down); PMID 20153295, 22286761
- NPPB (natriuretic peptide B): ExTRI2; PMID 21812548
- CXCL3 (C-X-C motif chemokine ligand 3): ExTRI2; PMID 33710653
- EZR (ezrin): ExTRI2; PMID 33686240
- PPP1R1A (protein phosphatase 1 regulatory inhibitor subunit 1A): ExTRI2 (3 up, 0 down); PMID 28878117
- CCNB1 (cyclin B1): ExTRI2 (2 up, 0 down); PMID 37196128, 10529754
- FAM215A (family with sequence similarity 215 member A): ExTRI2; PMID 36536757
- CD274 (CD274 molecule): ExTRI2; PMID 35922063
- SLC3A2 (solute carrier family 3 member 2): ExTRI2; PMID 36680650
- PDGFB (platelet derived growth factor subunit B): ExTRI2; PMID 30397177
- PKMYT1 (protein kinase, membrane associated tyrosine/threonine 1): ExTRI2 (2 up, 0 down); PMID 37787394
- LINC01194 (long independently transcribed non-coding RNA 1194): ExTRI2; PMID 11118619
- MIR222 (microRNA 222): ExTRI2; PMID 26045994
- EGR2 (early growth response 2): ExTRI2 (2 up, 0 down); PMID 28124973, 27288457
- FOXM1 (forkhead box M1): SIGNOR (2 up, 0 down); PMID 22286761
- S100A8 (S100 calcium binding protein A8): ExTRI2; PMID 31208368
- SRGN (serglycin): ExTRI2; PMID 32292495
- ZEB1 (zinc finger E-box binding homeobox 1): ExTRI2; PMID 37121967
- MYH6 (myosin heavy chain 6): ExTRI2, TFactS; PMID 10931933
- PTAFR (platelet activating factor receptor): ExTRI2; PMID 35396533
- SLC2A1 (solute carrier family 2 member 1): ExTRI2 (4 up, 0 down); PMID 28892790, 30805937, 27793648, 35615117, 35452623, 36343919, 35133975
- CSH1 (chorionic somatomammotropin hormone 1): ExTRI2; PMID 8793848
- UHRF1 (ubiquitin like with PHD and ring finger domains 1): ExTRI2; PMID 33867842
- KCNIP3 (potassium voltage-gated channel interacting protein 3): ExTRI2; PMID 8621623
- MYOCD (myocardin): ExTRI2, TFactS; PMID 31024075
- MCAT (malonyl-CoA-acyl carrier protein transacylase): ExTRI2; PMID 17909009, 18613791, 7814403, 14762206, 8617727, 8396764
- OSM (oncostatin M): ExTRI2; PMID 30582455
- SOX9 (SRY-box transcription factor 9): ExTRI2; PMID 30401982
- NAIP (NLR family apoptosis inhibitory protein): ExTRI2, TRRUST, NTNU Curated (3 up, 0 down); PMID 23994529
- VEGFA (vascular endothelial growth factor A): TFactS; PMID 16288908, 12810642, 18952601
- AQP4 (aquaporin 4): ExTRI2 (2 up, 0 down); PMID 30275445
- PTCH1 (patched 1): ExTRI2; PMID 33760147

Repressed targets (23):
- YAP1 (Yes1 associated transcriptional regulator): ExTRI2 (0 up, 2 down); PMID 35261809, 27907036, 28177901, 29207260
- S100A7 (S100 calcium binding protein A7): ExTRI2 (0 up, 3 down); PMID 27203549, 27907036, 28177901
- MYH11 (myosin heavy chain 11): ExTRI2; PMID 33963717
- INVS (inversin): ExTRI2; PMID 8554386
- PPARGC1A (PPARG coactivator 1 alpha): ExTRI2 (2 up, 1 down); PMID 29680477
- TLR4 (toll like receptor 4): ExTRI2; PMID 34206257
- IFITM3 (interferon induced transmembrane protein 3): ExTRI2, GEREDB, NTNU Curated (5 up, 2 down); PMID 18177740
- COL1A1 (collagen type I alpha 1 chain): ExTRI2; PMID 16492136
- BIRC7 (baculoviral IAP repeat containing 7): ExTRI2 (0 up, 2 down); PMID 23029054
- CDKN1B (cyclin dependent kinase inhibitor 1B): ExTRI2 (0 up, 3 down); PMID 33336885
- EZH2 (enhancer of zeste 2 polycomb repressive complex 2 subunit): ExTRI2 (0 up, 2 down); PMID 35985452
- VGLL4 (vestigial like family member 4): ExTRI2; PMID 26045994
- S100B (S100 calcium binding protein B): ExTRI2 (1 up, 1 down); PMID 12388300
- CSH2 (chorionic somatomammotropin hormone 2): ExTRI2, GEREDB (3 up, 1 down); PMID 7775450, 8621623, 10727247, 7945936, 8052268
- CS (citrate synthase): ExTRI2, NTNU Curated (1 up, 2 down); PMID 9259315, 7775450, 8793848
- FZD5 (frizzled class receptor 5): ExTRI2; PMID 33618713
- FLI1 (Fli-1 proto-oncogene, ETS transcription factor): ExTRI2 (1 up, 1 down); PMID 34666000, 37468661
- GH1 (growth hormone 1): NTNU Curated; PMID 9259315
- PRL (prolactin): ExTRI2, GEREDB, NTNU Curated (0 up, 8 down); PMID 18775765
- MELTF (melanotransferrin): ExTRI2 (1 up, 1 down); PMID 1318197
- PCNA (proliferating cell nuclear antigen): ExTRI2; PMID 33963717
- CFL1 (cofilin 1): ExTRI2; PMID 33336885
- IVL (involucrin): ExTRI2, NTNU Curated (0 up, 5 down); PMID 8554386

Targets with no sign in the literature, given a positive sign by the database's default rules (43):
- CCL3 (C-C motif chemokine ligand 3): ExTRI2; PMID 29611100
- MRPL21 (mitochondrial ribosomal protein L21): ExTRI2, NTNU Curated; PMID 23220227
- NKX2-5 (NK2 homeobox 5): ExTRI2; PMID 25887857
- TLR3 (toll like receptor 3): ExTRI2; PMID 34206257
- CCNE1 (cyclin E1): ExTRI2; PMID 23220227
- EGFR (epidermal growth factor receptor): ExTRI2; PMID 30275445
- CCL2 (C-C motif chemokine ligand 2): ExTRI2; PMID 29611100
- DNM1L (dynamin 1L): ExTRI2; PMID 36276651
- TKT (transketolase): ExTRI2; PMID 33664869
- BCL2A1 (BCL2 related protein A1): ExTRI2; PMID 11306707
- TEAD4 (TEA domain transcription factor 4): ExTRI2; PMID 8921372
- MFN1 (mitofusin 1): ExTRI2; PMID 36276651
- ADRA1A (adrenoceptor alpha 1A): TFactS
- TLR2 (toll like receptor 2): ExTRI2; PMID 34206257
- TPM1 (tropomyosin 1): TFactS
- TGFB1 (transforming growth factor beta 1): ExTRI2; PMID 37268150
- TUBA1B (tubulin alpha 1b): ExTRI2; PMID 35261809
- ACTA1 (actin alpha 1, skeletal muscle): TFactS
- TLR6 (toll like receptor 6): ExTRI2; PMID 34206257
- PTGS2 (prostaglandin-endoperoxide synthase 2): ExTRI2; PMID 28483529
- TGFA (transforming growth factor alpha): ExTRI2, NTNU Curated; PMID 10076050
- CDH4 (cadherin 4): ExTRI2; PMID 30275445
- G6PD (glucose-6-phosphate dehydrogenase): ExTRI2; PMID 33664869
- ITGA1 (integrin subunit alpha 1): ExTRI2; PMID 38169150
- PAX3 (paired box 3): TRRUST; PMID 21687713
- PPP3CA (protein phosphatase 3 catalytic subunit alpha): ExTRI2; PMID 28483529, 35169903
- NDUFA6 (NADH:ubiquinone oxidoreductase subunit A6): ExTRI2, NTNU Curated; PMID 23220227
- TLR5 (toll like receptor 5): ExTRI2; PMID 34206257
- TNF (tumor necrosis factor): ExTRI2; PMID 10076050
- LGALS1 (galectin 1): ExTRI2; PMID 1760991
- HIF1A (hypoxia inducible factor 1 subunit alpha): ExTRI2; PMID 33218358
- SRC (SRC proto-oncogene, non-receptor tyrosine kinase): ExTRI2; PMID 32066485
- SNHG16 (small nucleolar RNA host gene 16): ExTRI2; PMID 36147462
- BCL2 (BCL2 apoptosis regulator): ExTRI2; PMID 26977530
- IL1B (interleukin 1 beta): ExTRI2; PMID 29611100
- TLR9 (toll like receptor 9): ExTRI2; PMID 34206257
- TWIST1 (twist family bHLH transcription factor 1): ExTRI2; PMID 31911271
- TNFSF11 (TNF superfamily member 11): ExTRI2; PMID 30771694
- KIF18A (kinesin family member 18A): ExTRI2; PMID 35261809
- TLR1 (toll like receptor 1): ExTRI2; PMID 34206257
- TLR7 (toll like receptor 7): ExTRI2; PMID 34206257
- ITGA2 (integrin subunit alpha 2): ExTRI2; PMID 38169150
- SRF (serum response factor): TRRUST; PMID 24344135
